EC 5.4.3.11: phenylalanine aminomutase (D-beta-phenylalanine forming) (BRENDA)
Reaction: L-phenylalanine = D-beta-phenylalanine
Class: Isomerases > Intramolecular transferases > Transferring amino groups
Synonyms: admH, EncP, PAM
BRENDA pathways: phenylalanine metabolism
MetaCyc pathways: taxol biosynthesis

Ratnayake, N.D.; Wanninayake, U.; Geiger, J.H.; Walker, K.D. Stereochemistry and mechanism of a microbial phenylalanine aminomutase (2011), J. Am. Chem. Soc., 133, 8531-8533.
Organisms: Pantoea agglomerans
Protein: Q84FL5
Substrates and products: 2'-methyl-(2S)-alpha-phenylalanine -> 2'-methyl-beta-phenylalanine (product: plus about 2% of 2'-methyl-(E)-cinnamate); L-phenylalanine -> D-beta-phenylalanine (the NH2 and pro-(3S) hydrogen groups at Calpha and Cbeta, respectively, of the substrate are removed and interchanged completely intramolecularly with inversion of configuration at the migration centers to form beta-phenylalanine)
KM: 0.05 mM for L-phenylalanine (pH not specified in the publication, temperature not specified in the publication)
kcat: 0.061 s-1 for L-phenylalanine (pH not specified in the publication, temperature not specified in the publication)
kcat/KM: 1.2 mM-1 s-1 for L-phenylalanine (pH not specified in the publication, temperature not specified in the publication)
Names used: admH

Strom, S.; Wanninayake, U.; Ratnayake, N.; Walker, K.; Geiger, J. Insights into the mechanistic pathway of the Pantoea agglomerans phenylalanine aminomutase (2012), Angew. Chem. Int. Ed. Engl., 51, 2898-2902.
Organisms: Pantoea agglomerans
Protein: Q84FL5
Substrates and products: L-phenylalanine -> D-beta-phenylalanine (product: plus trans-cinnamate. At steady state, enzyme converts (S)-alpha-phenylalanine to (S)-beta-phenylalanine/transcinnamate in a 90:10 ratio); enzyme reacts by an alkylamine elimination pathway, which involves covalent attachment between the amino group of the substrate and the product as well as the 4-methylidene-1H-imidazol-5(4H)-one cofactor
Activators (+): 4-methylidene-1H-imidazol-5(4H)-one (cofactor is formed autocatalytically from a Thr-Ser-Gly tandem)
Variants: F455A (reaction proceeds at approximately 2% of the rate of wild-type, in a 40:60 ratio of products D-beta-phenylalanine and trans-cinnamate, where trans-cinnamate prevails); F455N (reaction proceeds at approximately 2% of the rate of wild-type, in a 40:60 ratio of products D-beta-phenylalanine and trans-cinnamate, where trans-cinnamate prevails)
Crystal structure: to 1.7 A resolution with cinnamate included in the crystallization buffer. The monomer consists of mostly alphahelices that run parallel to one another and form a four-helix bundle at the center. The catalytically relevant species is a dimer of dimers, in which the two monomers in the asymmetric unit are related by a crystallographic twofold axis to the other two monomers that comprise the catalytically functional tetramer, and each subunit contains an active site. During the reaction, the phenylpropanoid carbon backbone remains mostly stationary above the amino group that is attached to the cofactor moiety
Names used: admH; PAM

Wu, B.; Szymanski, W.; Wybenga, G.; Heberling, M.; Bartsch, S.; Dewildeman, S.; Poelarends, G.; Feringa, B.; Dijkstra, B.; Janssen, D. Mechanism-inspired engineering of phenylalanine aminomutase for enhanced beta-regioselective asymmetric amination of cinnamates (2012), Angew. Chem. Int. Ed. Engl., 51, 482-486.
Organisms: Taxus chinensis
Protein: PAM (Q68G84)
Substrates and products: L-phenylalanine <=> L-beta-phenylalanine (product: when L-Phe enters the active site, the carboxylate group forms a bidentate salt bridge with residue R325. The carboxylate group further interacts with residue Q319. The amine group and the pro-3S hydrogen atom are oriented in an anti-periplanar geometry suitable for the elimination step. A nucleophilic attack of the amine group of the substrate on the 4-methylideneimidazole-5-one cofactor group preceeds abstraction of the proton by the general base Y80, possibly assisted by another basic group, and elimination of 4-methylideneimidazole-5-one-NH2. This leads to formation of trans-cinnamic acid, with the carboxylate group still bound to residue R325. The next step is the readdition of 4-methylideneimidazole-5-one-NH2 to the beta-position and of the proton to the alpha-position. This step requires exposure of the Re face of Cbeta to the 4-methylideneimidazole-5-one-NH2 and the carboxylate group to function as a good electron sink); enzyme additionally displays ammonia lyase activity, EC. 4.3.1.24, catalyzing the elimination of ammonia from L-phenylalanine to give trans-cinnamate
Activators (+): 4-methylideneimidazole-5-one

Chesters, C.; Wilding, M.; Goodall, M.; Micklefield, J. Thermal bifunctionality of bacterial phenylalanine aminomutase and ammonia lyase enzymes (2012), Angew. Chem. Int. Ed. Engl., 51, 4344-4348.
Organisms: Pantoea agglomerans, Streptomyces maritimus
Protein: Q84FL5 [Pantoea agglomerans]; encP (Q9KHJ9) (putative) [Streptomyces maritimus]
Substrates and products: D-beta-phenylalanine <=> L-phenylalanine [Pantoea agglomerans, Streptomyces maritimus]; L-phenylalanine <=> D-beta-phenylalanine [Pantoea agglomerans, Streptomyces maritimus]; enzyme additionally displays ammonia lyase activity, EC. 4.3.1.24, catalyzing the elimination of ammonia from L-phenylalanine to give trans-cinnamate. No trans-cinnamate is produced upon incubation with L-phenylalanine at 25°C, whilst very low lyase activity can be observed at 30°C [Pantoea agglomerans, Streptomyces maritimus]
KM: 0.022 mM for L-phenylalanine (25°C, pH not specified in the publication) [Streptomyces maritimus]; 0.027 mM for D-beta-phenylalanine (25°C, pH not specified in the publication) [Pantoea agglomerans]; 0.032 mM for L-phenylalanine (25°C, pH not specified in the publication) [Pantoea agglomerans]; 0.04 mM for D-beta-phenylalanine (25°C, pH not specified in the publication) [Streptomyces maritimus]
kcat: 0.059 s-1 for D-beta-phenylalanine (25°C, pH not specified in the publication) [Pantoea agglomerans]; 0.087 s-1 for L-phenylalanine (25°C, pH not specified in the publication) [Pantoea agglomerans]; 0.159 s-1 for L-phenylalanine (25°C, pH not specified in the publication) [Streptomyces maritimus]; 0.22 s-1 for D-beta-phenylalanine (25°C, pH not specified in the publication) [Streptomyces maritimus]
kcat/KM: 2.2 mM-1 s-1 for D-beta-phenylalanine (25°C, pH not specified in the publication) [Pantoea agglomerans]; 2.73 mM-1 s-1 for L-phenylalanine (25°C, pH not specified in the publication) [Pantoea agglomerans]; 5.53 mM-1 s-1 for D-beta-phenylalanine (25°C, pH not specified in the publication) [Streptomyces maritimus]; 7.19 mM-1 s-1 for L-phenylalanine (25°C, pH not specified in the publication) [Streptomyces maritimus]
Temperature optimum: the ammonia lyase activity shows a temperature maximum at 70°C [Pantoea agglomerans]; the ammonia lyase activity shows a temperature maximum at about 75°C [Streptomyces maritimus]; 45 °C (aminomutase activity) [Streptomyces maritimus]; 50 °C (aminomutase activity) [Pantoea agglomerans]
Thermal stability: 60 °C (3 h, no loss of activity) [Streptomyces maritimus]; 65 °C (3 h, 60% residual activity) [Streptomyces maritimus]
Cloning: expression in Escherichia coli [Pantoea agglomerans, Streptomyces maritimus]
Names used: EncP [Streptomyces maritimus]; PAM [Pantoea agglomerans, Streptomyces maritimus]

Ratnayake, N.; Liu, N.; Kuhn, L.; Walker, K. Ring-substituted beta-arylalanines for probing substituent effects on the isomerization reaction catalyzed by an aminomutase (2014), ACS Catal., 4, 3077-3090 .
Organisms: Pantoea agglomerans
Protein: Q84FL5 (i.e. Enterobacter agglomerans or Erwinia herbicola)
Reaction and mechanism: L-phenylalanine = D-beta-phenylalanine (reaction mechanism, detailed overview. Proposed elimination mechanisms for the displacement of the NH2-MIO adduct. The final reaction sequence of the MIO-dependent aminomutases involves an alpha,beta-addition reaction, where the NH2-MIO and a proton add across the double bond of the acrylate intermediate. Alternatively, PaPAM can use a stepwise addition sequence where the nucleophile (NH2-MIO) couples to form a 1,4-Michael adduct. This conjugate addition route benefits from an electropositive (delta+) Cbeta by delocalizing the Pi-electrons toward the carboxylate of the substrate)
Natural substrates and products: L-phenylalanine -> D-beta-phenylalanine
Substrates and products: 2-fluoro-L-phenylalanine -> (S)-3-amino-3-(2-fluorophenyl)propanoic acid; 2-methoxy-L-phenylalanine -> (S)-3-amino-3-(2-methoxyphenyl)propanoic acid; 2-methyl-L-phenylalanine -> (S)-3-amino-3-(o-tolyl)propanoic acid; 3-bromo-L-phenylalanine -> (S)-3-amino-3-(3-bromophenyl)propanoic acid; 3-chloro-L-phenylalanine -> (S)-3-amino-3-(3-chlorophenyl)propanoic acid; 3-fluoro-L-phenylalanine -> (S)-3-amino-3-(3-fluorophenyl)propanoic acid; 3-furan-2-yl-L-phenylalanine -> (S)-3-amino-3-(furan-2-yl)propanoic acid; 3-methoxy-L-phenylalanine -> (S)-3-amino-3-(3-methoxyphenyl)propanoic acid; 3-methyl-L-phenylalanine -> (S)-3-amino-3-(3-methylphenyl)propanoic acid; 3-nitro-L-phenylalanine -> (S)-3-amino-3-(3-nitrophenyl)propanoic acid; 3-thiophen-2-yl-L-phenylalanine -> (S)-3-amino-3-(thiophen-2-yl)propanoic acid; 3-thiophen-3-yl-L-phenylalanine -> (S)-3-amino-3-(thiophen-3-yl)propanoic acid; 4-bromo-L-phenylalanine -> (S)-3-amino-3-(4-bromophenyl)propanoic acid; 4-chloro-L-phenylalanine -> (S)-3-amino-3-(4-chlorophenyl)propanoic acid; 4-fluoro-L-phenylalanine -> (S)-3-amino-3-(4-fluorophenyl)propanoic acid; 4-methoxy-L-phenylalanine -> (S)-3-amino-3-(4-methoxyphenyl)propanoic acid; 4-methyl-L-phenylalanine -> (S)-3-amino-3-(4-methylphenyl)propanoic acid; 4-nitro-L-phenylalanine -> (S)-3-amino-3-(4-nitrophenyl)propanoic acid; L-phenylalanine -> (S)-3-amino-3-phenylpropanoic acid; enzyme substrate specificity, detailed overview. Interactions the most significant are between the substrates and residues Phe428, Val108, Leu421, Leu104, Gln456, and Tyr. Electronic effects of ortho-, para-, and meta-substituents. The enzyme produces a different amount of cinnamate as side-product dependent on the substrate, e.g. the product pool catalyzed by PaPAM from 13 contains more cinnamate analogue (21.7%) compared to that made from other m-substituted substrates 3-bromo-L-phenylalanine, 3-chloro-L-phenylalanine, 3-nitro-L-phenylalanine, and 3-methoxy-L-phenylalanine that contain between 1.0% and 7.4%. Relationship between PaPAM-substrate interaction energies, flexibility, and Km. Compounds 2-bromo-L-phenylalanine, 2-chloro-L-phenylalanine, and 2-nitro-L-phenylalanine are no substrates
Cofactors: 4-methylidene-1H-imidazol-5(4H)-one (MIO, prosthetic group, dependent on, proposed elimination mechanisms for the displacement of the NH2-MIO adduct. Formation of an NH2-MIO adduct, where the amino group of the substrate is covalently attached to the enzyme during alpha/beta-isomerization)
KM: Michaelis-Menten kinetics; 0.027 mM for 3-fluoro-L-phenylalanine (pH 8.0, 31°C, recombinant enzyme); 0.029 mM for 4-fluoro-L-phenylalanine (pH 8.0, 31°C, recombinant enzyme); 0.073 mM for 2-fluoro-L-phenylalanine (pH 8.0, 31°C, recombinant enzyme); 0.088 mM for 2-methyl-L-phenylalanine (pH 8.0, 31°C, recombinant enzyme); 0.132 mM for 3-thiophen-2-yl-L-phenylalanine (pH 8.0, 31°C, recombinant enzyme); 0.163 mM for 4-methyl-L-phenylalanine (pH 8.0, 31°C, recombinant enzyme); 0.164 mM for 2-methoxy-L-phenylalanine (pH 8.0, 31°C, recombinant enzyme); 0.168 mM for L-phenylalanine (pH 8.0, 31°C); 0.204 mM for 3-methyl-L-phenylalanine (pH 8.0, 31°C, recombinant enzyme); 0.337 mM for 3-thiophen-3-yl-L-phenylalanine (pH 8.0, 31°C, recombinant enzyme); 0.339 mM for 3-bromo-L-phenylalanine (pH 8.0, 31°C, recombinant enzyme); 0.415 mM for 3-furan-2-yl-L-phenylalanine (pH 8.0, 31°C, recombinant enzyme); 0.43 mM for 3-nitro-L-phenylalanine (pH 8.0, 31°C, recombinant enzyme); 0.432 mM for 3-chloro-L-phenylalanine (pH 8.0, 31°C, recombinant enzyme); 0.491 mM for 4-chloro-L-phenylalanine (pH 8.0, 31°C, recombinant enzyme); 0.525 mM for 4-bromo-L-phenylalanine (pH 8.0, 31°C, recombinant enzyme); 0.752 mM for 4-nitro-L-phenylalanine (pH 8.0, 31°C, recombinant enzyme); 0.99 mM for 3-methoxy-L-phenylalanine (pH 8.0, 31°C, recombinant enzyme); 1.187 mM for 4-methoxy-L-phenylalanine (pH 8.0, 31°C, recombinant enzyme)
kcat: 0.003 s-1 for 2-methoxy-L-phenylalanine (pH 8.0, 31°C, recombinant enzyme); 0.013 s-1 for 4-methyl-L-phenylalanine (pH 8.0, 31°C, recombinant enzyme); 0.022 s-1 for 4-methoxy-L-phenylalanine (pH 8.0, 31°C, recombinant enzyme); 0.022 s-1 for 2-fluoro-L-phenylalanine (pH 8.0, 31°C, recombinant enzyme); 0.023 s-1 for 4-fluoro-L-phenylalanine (pH 8.0, 31°C, recombinant enzyme); 0.026 s-1 for 3-thiophen-2-yl-L-phenylalanine (pH 8.0, 31°C, recombinant enzyme); 0.031 s-1 for 3-fluoro-L-phenylalanine (pH 8.0, 31°C, recombinant enzyme); 0.038 s-1 for 4-nitro-L-phenylalanine (pH 8.0, 31°C, recombinant enzyme); 0.045 s-1 for 4-bromo-L-phenylalanine (pH 8.0, 31°C, recombinant enzyme); 0.053 s-1 for 4-chloro-L-phenylalanine (pH 8.0, 31°C, recombinant enzyme); 0.058 s-1 for 3-methyl-L-phenylalanine (pH 8.0, 31°C, recombinant enzyme); 0.064 s-1 for 2-methyl-L-phenylalanine (pH 8.0, 31°C, recombinant enzyme); 0.143 s-1 for 3-thiophen-3-yl-L-phenylalanine (pH 8.0, 31°C, recombinant enzyme); 0.146 s-1 for 3-nitro-L-phenylalanine (pH 8.0, 31°C, recombinant enzyme); 0.209 s-1 for 3-methoxy-L-phenylalanine (pH 8.0, 31°C, recombinant enzyme); 0.236 s-1 for 3-furan-2-yl-L-phenylalanine (pH 8.0, 31°C, recombinant enzyme); 0.301 s-1 for L-phenylalanine (pH 8.0, 31°C, recombinant enzyme); 0.42 s-1 for 3-bromo-L-phenylalanine (pH 8.0, 31°C, recombinant enzyme); 0.484 s-1 for 3-chloro-L-phenylalanine (pH 8.0, 31°C, recombinant enzyme)
kcat/KM: 0.019 mM-1 s-1 for 4-methoxy-L-phenylalanine (pH 8.0, 31°C, recombinant enzyme); 0.02 mM-1 s-1 for 2-methoxy-L-phenylalanine (pH 8.0, 31°C, recombinant enzyme); 0.05 mM-1 s-1 for 4-nitro-L-phenylalanine (pH 8.0, 31°C, recombinant enzyme); 0.051 mM-1 s-1 for L-phenylalanine (pH 8.0, 31°C, recombinant enzyme); 0.082 mM-1 s-1 for 4-methyl-L-phenylalanine (pH 8.0, 31°C, recombinant enzyme); 0.09 mM-1 s-1 for 4-bromo-L-phenylalanine (pH 8.0, 31°C, recombinant enzyme); 0.11 mM-1 s-1 for 4-chloro-L-phenylalanine (pH 8.0, 31°C, recombinant enzyme); 0.19 mM-1 s-1 for 3-methyl-L-phenylalanine (pH 8.0, 31°C, recombinant enzyme); 0.19 mM-1 s-1 for 3-thiophen-2-yl-L-phenylalanine (pH 8.0, 31°C, recombinant enzyme); 0.21 mM-1 s-1 for 3-methoxy-L-phenylalanine (pH 8.0, 31°C, recombinant enzyme); 0.31 mM-1 s-1 for 2-fluoro-L-phenylalanine (pH 8.0, 31°C, recombinant enzyme); 0.34 mM-1 s-1 for 3-nitro-L-phenylalanine (pH 8.0, 31°C, recombinant enzyme); 0.428 mM-1 s-1 for 3-thiophen-3-yl-L-phenylalanine (pH 8.0, 31°C, recombinant enzyme); 0.588 mM-1 s-1 for 3-furan-2-yl-L-phenylalanine (pH 8.0, 31°C, recombinant enzyme); 0.73 mM-1 s-1 for 2-methyl-L-phenylalanine (pH 8.0, 31°C, recombinant enzyme); 0.79 mM-1 s-1 for 4-fluoro-L-phenylalanine (pH 8.0, 31°C, recombinant enzyme); 1.12 mM-1 s-1 for 3-chloro-L-phenylalanine (pH 8.0, 31°C, recombinant enzyme); 1.2 mM-1 s-1 for 3-fluoro-L-phenylalanine (pH 8.0, 31°C, recombinant enzyme); 1.24 mM-1 s-1 for 3-bromo-L-phenylalanine (pH 8.0, 31°C, recombinant enzyme)
Function: evolution (the enzyme belongs to a class I lyase-like superfamily of catalysts, along with other MIO-dependent aminomutases); enzyme structure-activity analysis and modeling of substrate-PaPAM structural interactions, overview; physiological function (PaPAM makes the (3S)-beta-phenylalanine antipode on the biosynthetic pathway to the antibiotic andrimid starting from (S)-beta-phenylalanine via (S)-alpha-phenylalanine)
Subunits: x * 59000, about, recombinant His-tagged enzyme, SDS-PAGE
pH optimum: 8 (assay at)
Temperature optimum: 31 °C (assay at)
Cloning: gene papam, recombinant expression of C-terminally His6-tagged PaPAM in Escherichia coli strain BL21(DE3)
Purification: recombinant C-terminally His6-tagged PaPAM from Escherichia coli strain BL21(DE3) by nickel affinity chromatography, and ultrafiltration, to over 95% purity
Application: synthesis (utility of the methylidene imidazolone-dependent Pantoea agglomerans phenylalanine aminomutase (PaPAM) for making non-natural beta-amino acids, substrate specificity of PaPAM with several commercially available (S)-arylalanine substrates, overview)
Names used: admH; methylidene imidazolone-dependent phenylalanine aminomutase; MIO-dependent phenylalanine ammonia lyase; PaPAM; phenylalanine aminomutase

Zhu, L.; Tao, Y.; Ge, F.; Li, W.; Liu, Y.; Du, G. Production and characterization of phenylalanine aminomutase from Streptomyces maritimus and synthesis of beta-arylalanine (2017), Chem. J. Chin. Univ., 38, 206-211 .
Organisms: Streptomyces maritimus
Substrates and products: the recombinant enzyme displays a broad substrate spectrum; products: (not stated)
Variants: evaluation of recombinant enzyme production in Escherichia coli strain BL21 and synthesis of beta-arylalanines. Maximal enzyme activity of 2.5 U/mg at pH 9.0, 30°C. Synthesis of beta-arylalanines with different groups at the benzene ring, 93% yield of 2-nitro-beta-phenylalanine
pH stability: 9 11 recombinant enzyme, 24 h, about 98% activity remaining
Cloning: gene pam, functional recombinant expression from plasmid pET28a in Escherichia coli strain BL21
Application: synthesis the enzyme can be used for synthesis of beta-arylalanines with different groups at the benzene ring, 93% yield of 2-nitro-beta-phenylalanine. Potential prospectin application for the enzyme
Names used: phenylalanine aminomutase
Temperature Stability [°C]: 60 70 recombinant enzyme, 3 h, completely stable at

Kudo, F.; Kawamura, K.; Uchino, A.; Miyanaga, A.; Numakura, M.; Takayanagi, R.; Eguchi, T. Genome mining of the hitachimycin biosynthetic gene cluster involvement of a phenylalanine-2,3-aminomutase in biosynthesis (2015), ChemBioChem, 16, 909-914 .
Organisms: Embleya scabrispora, Embleya scabrispora JCM 11712 / DSM 41855
Protein: A0A0F7R1D9 [Embleya scabrispora, Embleya scabrispora JCM 11712 / DSM 41855]
Natural substrates and products: L-phenylalanine -> D-beta-phenylalanine [Embleya scabrispora, Embleya scabrispora JCM 11712 / DSM 41855]
Function: malfunction (a hitA knockout mutant shows no hitachimycin production, but antibiotic production is restored by feeding with (S)-beta-Phe) [Embleya scabrispora]; metabolism (the enzyme is important in the hitachimycin biosynthetic pathway. A plausible biosynthetic pathway for hitachimycin, including a unique polyketide skeletal transformation mechanism, is proposed) [Embleya scabrispora]
Variants: construction of a hitA knockout mutant strain [Embleya scabrispora]
pH optimum: 8.5 (assay at) [Embleya scabrispora]
Temperature optimum: 28 °C (assay at) [Embleya scabrispora]
Cloning: gene hitA, cDNA library construction, genome mining of hitachimycin biosynthetic gene cluster, DNA and amino acid sequence determination and analysis. The identified gene cluster is responsible for the biosynthesis of hitachimycin. Recombinant expression of His-tagged enzyme in Escherichia coli strain BL21(DE3) [Embleya scabrispora]
Purification: recombinant His-tagged enzyme from Escherichia coli strain BL21(DE3) by nickel affinity chromatography, desalting gel filtration, and ultrafiltration [Embleya scabrispora]
Names used: HitA [Embleya scabrispora]; PAM [Embleya scabrispora]; phenylalanine-2,3-aminomutase [Embleya scabrispora]

Varga, A.; Banoczi, G.; Nagy, B.; Bencze, L.; Tosa, M.; Gellert, A.; Irimie, F.; Retey, J.; Poppe, L.; Paizs, C. Influence of the aromatic moiety in alpha- and beta-arylalanines on their biotransformation with phenylalanine 2,3-aminomutase from Pantoea agglomerans (2016), RSC Adv., 6, 56412-56420 .
Organisms: Pantoea agglomerans
Protein: Q84FL5 (i.e. Enterobacter agglomerans or Erwinia herbicola)
Reaction and mechanism: L-phenylalanine = D-beta-phenylalanine (the proposed mechanism of action of PaPAM: starting from either direction with the cooperation of two catalytically essential tyrosine residues (Tyr1 and Tyr2) and the MIO prosthetic group, N-MIO intermediates of alpha- or beta-phenylalanine are formed which interconvert by a alpha - beta migration of the amino group involving a postulated (E)-cinnamate intermediate. PaPAM-catalysed kinetic resolutions starting from racemic alpha-arylalanines or racemic beta-arylalanines result in the opposite enantiomers as products vs. unreacted enantiomers. Mechanism, overview. Formation of significant amounts of (E)-arylacrylates is observed with many substrates indicating substantial lyase-activity of enzyme PaPAM)
Substrates and products: D-phenylalanine -> D-beta-phenylalanine; the enzyme performs enantiomer-selective isomerization of various racemic alpha- and beta-arylalanines, both alpha- and beta-arylalanines are accepted as substrates when the aryl moiety is relatively small, like phenyl, 2-, 3-, 4-fluorophenyl or thiophen-2-yl. While 2-substituted alpha-phenylalanines bearing bulky electron withdrawing substituents do not react, the corresponding substituted beta-aryl analogues are converted rapidly. Conversion of 3- and 4-substituted alpha-arylalanines happens smoothly, while conversion of the corresponding beta-arylalanines is poor or non-existent. The high enantiomeric excess (ee) values of the products indicate excellent enantiomer selectivity and stereospecificity of the isomerization except for (S)-2-nitro-a-phenylalanine (ee 92%) from the beta-isomer. Computational modelling reveals that one of the main factors controlling biocatalytic activity is the energy difference between the covalent regioisomeric enzyme-substrate complexes. Formation of significant amounts of (E)-arylacrylates is observed with many substrates indicating substantial lyase-activity of enzyme PaPAM. Differences of conversions of the PaPAM-catalysed isomerizations from alpha- and beta-arylalanines racemates, substrate categories and relative energy differences of the regioisomeric N-MIO intermediates, substrate specificity and reaction products, overview; rac-2-chloro-phenylalanine -> 2-chloro-D-beta-phenylalanine + 2-chloro-L-beta-phenylalanine; rac-2-fluoro-phenylalanine -> 2-fluoro-D-beta-phenylalanine + 2-fluoro-L-beta-phenylalanine; rac-2-nitro-phenylalanine -> 2-nitro-D-beta-phenylalanine + 2-nitro-L-beta-phenylalanine; rac-3-chloro-phenylalanine -> 3-chloro-D-beta-phenylalanine + 3-chloro-L-beta-phenylalanine; rac-3-fluoro-phenylalanine -> 3-fluoro-D-beta-phenylalanine + 3-fluoro-L-beta-phenylalanine; rac-3-nitro-phenylalanine -> 3-nitro-D-beta-phenylalanine + 3-nitro-L-beta-phenylalanine; rac-4-bromo-phenylalanine -> 4-bromo-D-beta-phenylalanine + 4-bromo-L-beta-phenylalanine; rac-4-chloro-phenylalanine -> 4-chloro-D-beta-phenylalanine + 4-chloro-L-beta-phenylalanine; rac-4-fluoro-phenylalanine -> 4-fluoro-D-beta-phenylalanine + 4-fluoro-L-beta-phenylalanine; rac-4-nitro-phenylalanine -> 4-nitro-D-beta-phenylalanine + 4-nitro-L-beta-phenylalanine; rac-thiophen-2-ylalanine -> D-beta-thiophen-2-ylalanine + L-beta-thiophen-2-ylalanine
Cofactors: 4-methylidene-1H-imidazol-5(4H)-one (MIO, prosthetic group, dependent on)
Metals and ions: NH4+ (changing the (NH4)2CO3 concentration in the range of 50-1000 mM at pH 8.0 significantly influences the product compositions)
Function: molecular modelling of the covalent enzyme-substrate N-MIO complexes in PaPAM
pH optimum: 7-9 (alteration of pH of the buffer solution in the range of pH 7-9 (at 100 mM (NH4)2CO3) is indifferent to enzymatic conversion)
Temperature optimum: 22 °C (assay at room temperature)
Cloning: recombinant expression of N-terminally His10-tagged enzyme in Escherichia coli strain BL21(DE3)pLysS
Purification: recombinant N-terminally His10-tagged enzyme from Escherichia coli strain BL21(DE3)pLysS by nickel affinity chromatography, dialysis, and ultrafiltration
Names used: admH; PaPAM; phenylalanine 2,3-aminomutase

Varga, A.; Filip, A.; Bencze, L.; Satorhelyi, P.; Bell, E.; Vertessy, B.; Poppe, L.; Paizs, C. Expression and purification of recombinant phenylalanine 2,3-aminomutase from Pantoea agglomerans (2016), Stud. Univ. Babes-Bolyai Chem., 61, 7-19 .
Organisms: Pantoea agglomerans
Protein: Q84FL5 (i.e. Enterobacter agglomerans or Erwinia herbicola)
Natural substrates and products: D-alpha-phenylalanine -> D-beta-phenylalanine ((S)-alpha-phenylalanine); in nature, phenylalanine 2,3-aminonutase from Pantoea agglomerans is an (S)-selective enzyme, transforming the (S)-alpha-phenylalanine in (S)-beta-phenylalanine
Substrates and products: PaPAM converts (S)-alpha-amino acids to (S)-beta-amino acids; rac-alpha-phenylalanine -> D-beta-phenylalanine
Cofactors: 4-methylidene-1H-imidazol-5(4H)-one (MIO, a protein-derived cofactor, which is generated autocatalytically from three active site residues, Ala-Ser-Gly (Thr-Ser-Gly in PaPAM), forming a MIO signature motif)
Function: evolution (phenylalanine 2,3-mutases, PAMs, belong to the class I lyase-like family that includes tyrosine 2,3-aminomutases (TAMs), tyrosine ammonia-lyases (TALs), and histidine ammonia-lyases (HALs). All these enzymes rely on a protein-derived cofactor, 4-methylideneimidazol-5-one (MIO), which is generated autocatalytically from three active site residues, Ala-Ser-Gly (Thr-Ser-Gly in PaPAM), forming a MIO signature motif)
Subunits: x * 72000, recombinant His-tagged enzyme, SDS-PAGE
pH optimum: 8
Temperature optimum: 25 °C (assay at)
Thermal stability: 73-74 °C (melting temperature of purifed recombinant enzyme in presence or absence of the enzyme)
Stability: no stability increase of the enzyme upon substrate binding
Cloning: a 1639 bps long synthetic gene, recombinant overexpression of N-terminally His10-tagged enzyme in Escherichia coli strain BL21(DE3)pLysS, real-time PCR enzyme expression analysis, method evaluation, optimization, and upscaling to high level protein expression. 37°C is the best temperature for maximum protein production. Subcloning in Escherichia coli strain XL-1 Blue
Purification: recombinant N-terminally His10-tagged enzyme from Escherichia coli strain BL21(DE3)pLysS by nickel affinity chromatography, dialysis, and ultrafiltration
Application: drug development (phenylalanine ammonia-lyases and 2,3-aminomutases are emerging as important enzymatic systems as potential target for treating diseases such as phenylketonuria and cancer); synthesis (the enzyme is an attractive alternative enzymatic route to obtain enantiomerically pure alpha- and beta-amino acids, via green synthetic routes to chiral amines)
Names used: admH; PaPAM; phenylalanine 2,3-aminomutase